Myl12b (myosin light chain 12B)
Rattus norvegicus, PhosphoSitePlus regulatory sites

Protein type: Contractile
UniProt: P18666

Modified sites with a known effect (2):
- T19 phosphorylation: KKRPQRAtSNVFAMF | function: protein conformation | process: exocytosis, altered | PMID 18283106
- S20 phosphorylation: KRPQRATsNVFAMFD | function: activity, induced; intracellular localization; protein conformation | process: exocytosis, altered | PMID 18283106; 24414065; 9425160
